# tetraspanin-3
KEGG ortholog K17293
Symbol: TSPAN3

Functional classification:
- KEGG Orthology (KO) > Brite Hierarchies > Protein families: signaling and cellular processes > Exosome
- Exosome > Exosomal proteins > Exosomal proteins of colorectal cancer cells

Genes in model organisms:
- Homo sapiens (human): TSPAN3
- Mus musculus (house mouse): Tspan3
- Rattus norvegicus (rat): Tspan3
- Danio rerio (zebrafish): tspan36, tspan3a, tspan3b

References:
- Kashef J et al. Expression of the tetraspanin family members Tspan3, Tspan4, Tspan5 and Tspan7 during Xenopus laevis embryonic development. Gene Expr Patterns 13:1-11 (2013) doi:10.1016/j.gep.2012.08.001
